OptFlux repository model iBif452: Thiamine Metabolism/Exchange
Organism: an organism that the file does not name
1 reaction.

Boundary reactions, boundary, both ways: Thiamin_C12H17N4OS.